# polymannuronate hydrolase
EC 3.2.1.121
Class: Hydrolases > Glycosylases > Glycosidases, i.e. enzymes that hydrolyse O- and S-glycosyl compounds
Systematic name: poly(mannuronide) mannuronohydrolase
Also called: polymannuronic acid polymerase

Reaction
* Endohydrolysis of the D-mannuronide linkages of polymannuronate

Comment
* Does not act on alginic acid, which is a copolymer of polymannuronate.

History
* EC 3.2.1.121 created 1989

References
* Dunne WM Jr and Buckmire FL. Partial purification and characterization of a polymannuronic acid depolymerase produced by a mucoid strain of Pseudomonas aeruginosa isolated from a patient with cystic fibrosis. Appl Environ Microbiol 50:562-7 (1985) PMID:3935048
